[Dihydrolipoyllysine-residue (2-methylpropanoyl)transferase] S-(3-methylbutanoyl)dihydrolipoyllysine
KEGG compound C15975
Also called: S-(3-Methylbutanoyl)-dihydrolipoamide-E

## Properties
  Formula: C13H24NO2S2R

## Reactions
  4-Methyl-2-oxopentanoate + Enzyme N6-(lipoyl)lysine <=> [Dihydrolipoyllysine-residue (2-methylpropanoyl)transferase] S-(3-methylbutanoyl)dihydrolipoyllysine + CO2 (R01702, EC 1.2.4.4)
  3-Methylbutanoyl-CoA + Enzyme N6-(dihydrolipoyl)lysine <=> CoA + [Dihydrolipoyllysine-residue (2-methylpropanoyl)transferase] S-(3-methylbutanoyl)dihydrolipoyllysine (R04097, EC 2.3.1.168)
  3-Methyl-1-hydroxybutyl-ThPP + Enzyme N6-(lipoyl)lysine <=> [Dihydrolipoyllysine-residue (2-methylpropanoyl)transferase] S-(3-methylbutanoyl)dihydrolipoyllysine + Thiamin diphosphate (R07602, EC 1.2.4.4)

## Pathways
  Valine, leucine and isoleucine degradation (map00280)
  Lipoic acid metabolism (map00785)
  Metabolic pathways (map01100)

## Modules
  Leucine degradation, leucine => acetoacetate + acetyl-CoA (M00036)

## Comment
  Generic compound in reaction hierarchy
  The 3-methylbutanoyl thioester of the reduced lipoyllysine residue in dihydrolipoyllysine-residue (2-methylpropanoyl)transferase [EC:2.3.1.168].

## Cross-references
  PubChem: 47205288
